methylmalonate-semialdehyde dehydrogenase (CoA-acylating)
EC 1.2.1.27
Class: Oxidoreductases > Acting on the aldehyde or oxo group of donors > With NAD+ or NADP+ as acceptor
Systematic name: 2-methyl-3-oxopropanoate:NAD+ 3-oxidoreductase (CoA-propanoylating)
Also called: MSDH; MMSA dehydrogenase; iolA (gene name); methylmalonate-semialdehyde dehydrogenase (acylating)

Reaction:
  2-methyl-3-oxopropanoate + CoA + H2O + NAD+ = propanoyl-CoA + HCO3- + NADH

Reactions in KEGG:
  3-Oxopropanoate + CoA + NAD+ <=> Acetyl-CoA + CO2 + NADH + H+ (R00705)
  2-Methyl-3-oxopropanoate + CoA + NAD+ <=> Propanoyl-CoA + CO2 + NADH + H+ (R00922)
  (S)-Methylmalonate semialdehyde + CoA + NAD+ <=> Propanoyl-CoA + CO2 + NADH + H+ (R00935)

Substrates:
  2-methyl-3-oxopropanoate; CoA; H2O; NAD+

Products:
  propanoyl-CoA; HCO3-; NADH

Pathways:
  Valine, leucine and isoleucine degradation (map00280)
  Propanoate metabolism (map00640)
  Metabolic pathways (map01100)

Comment:
  Also converts 3-oxopropanoate into acetyl-CoA [3]. The reaction occurs in two steps with the decarboxylation process preceding CoA-binding [3]. Bicarbonate rather than CO2 is released as a final product [3].

Orthologs:
  malonate-semialdehyde dehydrogenase (acetylating) / methylmalonate-semialdehyde dehydrogenase (mmsA, iolA, K00140): human ALDH6A1; Arabidopsis ALDH6B2

History:
  EC 1.2.1.27 created 1972, modified 2014

References:
  Sokatch JR et al. Oxidation of methylmalonate semialdehyde to propionyl coenzyme A in Pseudomonas aeruginosa grown on valine. J Biol Chem 243:2500-6 (1968) PMID:4297649
  Dubourg H et al. Expression, purification, crystallization and preliminary X-ray diffraction data of methylmalonate-semialdehyde dehydrogenase from Bacillus subtilis. Acta Crystallogr D Biol Crystallogr 60:1435-7 (2004) PMID:15272169
  Stines-Chaumeil C et al. Mechanistic characterization of the MSDH (methylmalonate semialdehyde dehydrogenase) from Bacillus subtilis. Biochem J 395:107-15 (2006) PMID:16332250
